MNXR188014: 1,4-dihydroxy-2-naphthoate polyprenyltransferase

Reaction: diphosphate (MNXM11) + CO2 (MNXM13) + demethylmenaquinol-4 (MNXM819047) = H(+) (MNXM1) + 1,4-dihydroxy-2-naphthoate (MNXM552) + (2E,6E,10E)-geranylgeranyl diphosphate (MNXM728266)
Mass and charge balanced.
Compounds:
- diphosphate (MNXM11; chebi:33019), HO7P2, charge -3, SMILES [H]OP(=O)([O-])OP(=O)([O-])[O-]
- CO2 (MNXM13; chebi:16526), CO2, charge 0, SMILES O=C=O
- demethylmenaquinol-4 (MNXM819047; metacycM:CPD-21306), C30H40O2, charge 0, SMILES CC(C)=CCC/C(C)=C/CC/C(C)=C/CC/C(C)=C/CC1=C(O)C2=C(C=CC=C2)C(O)=C1
- H(+) (MNXM1; mnx:PROTON), H, charge 1, SMILES [H+]
- 1,4-dihydroxy-2-naphthoate (MNXM552; chebi:11173), C11H7O4, charge -1, SMILES O=C([O-])C1=C(O)C2=C(C=CC=C2)C(O)=C1
- (2E,6E,10E)-geranylgeranyl diphosphate (MNXM728266; chebi:58756), C20H33O7P2, charge -3, SMILES CC(C)=CCC/C(C)=C/CC/C(C)=C/CC/C(C)=C/COP(=O)([O-])OP(=O)([O-])[O-]
EC numbers: 2.5.1.74 (1,4-dihydroxy-2-naphthoate polyprenyltransferase)

The same reaction in each source database:
- MetaCyc RXN-19668: geranylgeranyl diphosphate + 1,4-dihydroxy-2-naphthoate + H+ => demethylmenaquinol-4 + diphosphate + CO2
- ModelSEED rxn48456: Geranylgeranyl diphosphate + 1-4-Dihydroxy-2-naphthoate = CO2 + PPi + DMKH2-4
